Possible Homo sapiens genes, matched automatically to the figure's text: MAPK14, NOS2, BAX, BCL2, GEM

Caption: Summary of caspase 2-mediated signaling cascades in heat-induced germ cell apoptosis. Activation of caspase 2 after heat stress results in activation of MAPK14 and NOS2 induction. It is likely that activation of such signaling cascade perturbs the BAX/BCL2 rheostat in the mitochondria [, , ] and triggers the cytochrome c (Cyt.c)-mediated death pathway. Caspase 2-mediated signaling could also activate heat-induced germ cell apoptosis by targeting mitochondria directly, possibly through a decline in cellular metabolism (dotted line).
Paper: Role of Caspase 2 in Apoptotic Signaling in Primate and Murine Germ Cells. Candace Johnson, et al. Biol Reprod. 2008 Nov;79(5):806-814. PMC2715000, F8
Pathway figure: Summary of caspase 2-mediated signaling cascades in heat-induced germ cell apoptosis
